Reaction: acetyl-CoA (MNXM1104266) + H(+) (MNXM1) + Deacetylvindoline (MNXM729453) = vindoline (MNXM1108081) + CoA (MNXM727276)
Mass and charge balanced.
Compounds:
- acetyl-CoA (MNXM1104266; chebi:57288), C23H34N7O17P3S, charge -4, SMILES CC(=O)SCCNC(=O)CCNC(=O)[C@H](O)C(C)(C)COP(=O)([O-])OP(=O)([O-])OC[C@H]1O[C@@H](N2C=NC3=C2N=CN=C3N)[C@H](O)[C@@H]1OP(=O)([O-])[O-]
- H(+) (MNXM1; mnx:PROTON), H, charge 1, SMILES [H+]
- Deacetylvindoline (MNXM729453; sabiorkM:5386), C23H30N2O5, charge 0, SMILES CC[C@]12C=CCN3CC[C@]4(C5=CC=C(OC)C=C5N(C)[C@H]4[C@@](O)(C(=O)OC)[C@@H]1O)[C@@H]32
- vindoline (MNXM1108081; chebi:57753), C25H33N2O6, charge 1, SMILES CC[C@]12C=CC[NH+]3CC[C@@]4(C5=C(C=C(OC)C=C5)N(C)[C@H]4[C@@](O)(C(=O)OC)[C@@H]1OC(C)=O)[C@@H]32
- CoA (MNXM727276; chebi:57287), C21H32N7O16P3S, charge -4, SMILES CC(C)(COP(=O)([O-])OP(=O)([O-])OC[C@H]1O[C@@H](N2C=NC3=C2N=CN=C3N)[C@H](O)[C@@H]1OP(=O)([O-])[O-])[C@@H](O)C(=O)NCCC(=O)NCCS

The same reaction in each source database:
- SABIO-RK: Acetyl-CoA + Deacetylvindoline = Coenzyme A + Vindoline

Names: deacetylvindoline O-acetyltransferase
EC numbers: 2.3.1.107 (deacetylvindoline O-acetyltransferase)
Source identifiers: SABIO-RK 3056
MetaNetX MNXR148064
